Undecaprenyl-diphospho-N-acetylmuramoyl-(N-acetylglucosamine)-L-alanyl-D-glutaminyl-meso-2,6-diaminopimeloyl-D-alanyl-D-alanine (cpd03496) in ModelSEED biochemistry

formula C95H154N9O27P2, charge -3, mass 1914.0

Synonyms: Undecaprenyl-diphospho-N-acetylmuramoyl-(N-acetylglucosamine)-L- alanyl-D-glutaminyl-meso-2,6-diaminopimeloyl-D-alanyl-D-alanine

BiGG uaagtmda

Formed in:
- ATP + NH3 + Undecaprenyl-diphospho-N-acetylmuramoyl--N-acetylglucosamine-L-ala-D-glu-meso-2-6-diaminopimeloyl-D-ala-D-ala <=> ADP + Phosphate + H+ + Undecaprenyl-diphospho-N-acetylmuramoyl-(N-acetylglucosamine)-L-alanyl-D-glutaminyl-meso-2,6-diaminopimeloyl-D-alanyl-D-alanine (rxn03409, EC 6.3.1.2)
Consumed in:
- Undecaprenyl-diphospho-N-acetylmuramoyl-(N-acetylglucosamine)-L-alanyl-D-glutaminyl-meso-2,6-diaminopimeloyl-D-alanyl-D-alanine + 5 Glycyl-tRNA(Gly) <=> 5 H+ + Undecaprenyl-diphospho-N-acetylmuramoyl-(N-acetylglucosamine)-L- alanyl-D-glutaminyl-meso-2,6-diaminopimeloyl-(glycyl)5-D-alanyl-D- alanine + 5 tRNA(Gly) (rxn06838, EC 2.3.2.10)